Ppp4c (MGI:MGI:1891763)
Organism: Mus musculus
Type: Gene Ontology causal activity model

Annotated activities:
- Ppp4c has protein binding; input Ppp4r4 [physical interaction: PMID 18715871]
- Ppp4c has protein binding; input Ppp4r3b; occurs in liver [physical interaction: PMID 20876121]
- Ppp4c has protein binding; input Ppp4r3a; occurs in liver [physical interaction: PMID 20876121]
- Ppp4c has protein serine/threonine phosphatase activity [sequence orthology: GO_REF:0000008]
Other statements:
- Ppp4c (located in cytoplasm (part of liver)) [direct assay: PMID 20876121]
- Ppp4c (located in nucleus (part of liver)) [direct assay: PMID 20876121]
- Ppp4c (part of protein phosphatase 4 complex (part of liver)) [direct assay: PMID 20876121]